Causal activity model. Organism: Danio rerio.

1. activity of sox19b [PMID 35145080]
   is causally upstream of or within zygotic genome activation [PMID 35145080]
2. activity of pou5f3 [PMID 35145080]
   is causally upstream of or within zygotic genome activation [PMID 35145080]
3. activity of pou5f3 [PMID 35145080]
   is causally upstream of or within dorsal/ventral axis specification [PMID 35145080]
4. activity of sox19b [PMID 35145080]
   is causally upstream of or within dorsal/ventral axis specification [PMID 35145080]
5. activity of pou5f3 [PMID 35145080]
   is causally upstream of or within chromatin remodeling [PMID 35145080]
6. activity of sox19b [PMID 35145080]
   is causally upstream of or within chromatin remodeling [PMID 35145080]

Gene products: pou5f3, sox19b

Model: Chromatin remodeling of DV specification genes during zygotic genome activation enabled by sox19b Drer